# (GalA)1 (L4-en-thrHexA)1
KEGG glycan G10586

Properties:
* Mass: 368.3
* Composition: (GalA)1 (L4-en-thrHexA)1

Comment:
* Same as: C04733
